Transport, Inner Membrane in Escherichia coli O157:H7 str. EC4115 (part 2 of 2)
Subsystem of iECH74115_1262, a genome-scale metabolic model of Escherichia coli O157:H7 str. EC4115. It holds 320 reactions and 232 genes.

- H+ [periplasm] + L-Lactate [periplasm] <=> H+ [cytosol] + L-Lactate [cytosol]. L-lactate reversible transport via proton symport (periplasm), encoded by lldP. Rhea 29418, 29415; MetaNetX MNXR101277.
- ATP [cytosol] + H2O [cytosol] + L-Leucine [periplasm] => ADP [cytosol] + H+ [cytosol] + L-Leucine [cytosol] + Phosphate [cytosol]. L-leucine transport via ABC system (periplasm), encoded by (livF and livG and livH and livJ and livM) or (livF and livG and livH and livK and livM). Rhea 29810, 29808; MetaNetX MNXR101054.
- H+ [periplasm] + L-Leucine [periplasm] <=> H+ [cytosol] + L-Leucine [cytosol]. L-leucine reversible transport via proton symport (periplasm), encoded by brnQ. MetaNetX MNXR101055.
- L-alanine-D-glutamate [periplasm] + H+ [periplasm] => L-alanine-D-glutamate [cytosol] + H+ [cytosol]. L-alanyl-D-glutamate transport in via proton symport (periplasm), encoded by tppB or ECH74115_4843 or ECH74115_5646 or ECH74115_0799. Rhea 35123, 35126; MetaNetX MNXR101004.
- Guanine [periplasm] + H+ [periplasm] => Guanine [cytosol] + H+ [cytosol]. Guanine transport in via proton symport (periplasm), encoded by yicE. MetaNetX MNXR100466.
- Guanine [periplasm] <=> Guanine [cytosol]. Guanine transport via diffusion (periplasm), no gene assigned. MetaNetX MNXR100465.
- H+ [periplasm] + Lipoate [periplasm] => H+ [cytosol] + Lipoate [cytosol]. Lipoate transport via proton symport (periplasm), no gene assigned. MetaNetX MNXR101091.
- ATP [cytosol] + H2O [cytosol] + Maltose [periplasm] => ADP [cytosol] + H+ [cytosol] + Maltose [cytosol] + Phosphate [cytosol]. Maltose transport via ABC system (periplasm) (EC 3.6.3.19), encoded by malE and malF and malG and malK. Rhea 22134, 22135; MetaNetX MNXR101362.
- Maltose [periplasm] + Phosphoenolpyruvate [cytosol] => Maltose 6'-phosphate [cytosol] + Pyruvate [cytosol]. Maltose transport via PEP:Pyr PTS (periplasm), encoded by crr and malX and ptsH and ptsI. MetaNetX MNXR101363.
- H2O [periplasm] <=> H2O [cytosol]. H2O transport via diffusion (periplasm), encoded by aqpZ (can also be spontaneous). Rhea 29668, 29669; MetaNetX MNXR98641.
- D-Mannose 6-phosphate [periplasm] + 2 Phosphate [cytosol] => D-Mannose 6-phosphate [cytosol] + 2 Phosphate [periplasm]. Mannose-6-phosphate transport via phosphate antiport (periplasm), encoded by uhpT. MetaNetX MNXR101384.
- D-Mannose [periplasm] + Phosphoenolpyruvate [cytosol] => D-Mannose 6-phosphate [cytosol] + Pyruvate [cytosol]. D-mannose transport via PEP:Pyr PTS (periplasm), encoded by manX and manY and manZ and ptsH and ptsI. MetaNetX MNXR101401.
- 2 H+ [periplasm] + D-Malate [periplasm] => 2 H+ [cytosol] + D-Malate [cytosol]. D-Malate transport via proton symport (2 H) (periplasm), encoded by dctA. Rhea 28715, 28716; MetaNetX MNXR101340.
- ATP [cytosol] + H2O [cytosol] + Maltohexaose [periplasm] => ADP [cytosol] + H+ [cytosol] + Maltohexaose [cytosol] + Phosphate [cytosol]. Maltohexaose transport via ABC system (periplasm), encoded by malE and malF and malG and malK. MetaNetX MNXR101353.
- ATP [cytosol] + H2O [cytosol] + Maltopentaose [periplasm] => ADP [cytosol] + H+ [cytosol] + Maltopentaose [cytosol] + Phosphate [cytosol]. Maltopentaose transport via ABC system (periplasm), encoded by malE and malF and malG and malK. MetaNetX MNXR101355.
- Hydrogen sulfide [cytosol] => Hydrogen sulfide [periplasm]. H2s transport (periplasm), spontaneous (no gene). MetaNetX MNXR100494.
- ATP [cytosol] + H2O [cytosol] + Maltotriose [periplasm] => ADP [cytosol] + H+ [cytosol] + Maltotriose [cytosol] + Phosphate [cytosol]. Maltotriose transport via ABC system (periplasm) (EC 3.6.3), encoded by malE and malF and malG and malK. MetaNetX MNXR101358.
- ATP [cytosol] + H2O [cytosol] + Maltotetraose [periplasm] => ADP [cytosol] + H+ [cytosol] + Maltotetraose [cytosol] + Phosphate [cytosol]. Maltotetraose transport via ABC system (periplasm) (EC 3.6.3), encoded by malE and malF and malG and malK. MetaNetX MNXR101360.
- ATP [cytosol] + H2O [cytosol] + L-Methionine Sulfoxide [periplasm] => ADP [cytosol] + H+ [cytosol] + L-Methionine Sulfoxide [cytosol] + Phosphate [cytosol]. L-methionine S-oxide transport via ABC system (periplasm), no gene assigned. MetaNetX MNXR101482.
- ATP [cytosol] + H2O [cytosol] + L-methionine-R-sulfoxide [periplasm] => ADP [cytosol] + H+ [cytosol] + L-methionine-R-sulfoxide [cytosol] + Phosphate [cytosol]. L-methionine R-oxide transport via ABC system (periplasm), no gene assigned. MetaNetX MNXR138592.
- Hydrogen [periplasm] <=> Hydrogen [cytosol]. Hydrogen transport diffusion (periplasm), spontaneous (no gene). MetaNetX MNXR100495.
- ATP [cytosol] + H2O [cytosol] + L-Methionine [periplasm] => ADP [cytosol] + H+ [cytosol] + L-Methionine [cytosol] + Phosphate [cytosol]. L-methionine transport via ABC system (periplasm), encoded by metI and metN and metQ. Rhea 29780, 29779; MetaNetX MNXR101489.
- Methanol [periplasm] <=> Methanol [cytosol]. Methanol reversible transport via diffusion (periplasm), spontaneous (no gene). Rhea 34873, 34872; MetaNetX MNXR101464.
- ATP [cytosol] + H2O [cytosol] + D-Methionine [periplasm] => ADP [cytosol] + H+ [cytosol] + D-Methionine [cytosol] + Phosphate [cytosol]. D-methionine transport via ABC system (periplasm), encoded by metI and metN and metQ. Rhea 29770, 29767; MetaNetX MNXR101472.
- ATP [cytosol] + H2O [cytosol] + Methanesulfonate [periplasm] => ADP [cytosol] + H+ [cytosol] + Methanesulfonate [cytosol] + Phosphate [cytosol]. Methanesulfonate transport via ABC system (periplasm), encoded by ECH74115_1098 and ECH74115_1095 and ECH74115_1096. MetaNetX MNXR101741.
- D-Mannitol [periplasm] + Phosphoenolpyruvate [cytosol] => D-Mannitol 1-phosphate [cytosol] + Pyruvate [cytosol]. Mannitol transport via PEP:Pyr PTS (periplasm), encoded by mtlA and ptsH and ptsI. MetaNetX MNXR101677.
- H+ [periplasm] + Manganese [periplasm] => H+ [cytosol] + Manganese [cytosol]. Manganese (Mn+2) transport in via proton symport (periplasm), encoded by mntH. Rhea 29007, 29010; MetaNetX MNXR101681.
- Nicotinate [periplasm] => Nicotinate [cytosol]. Nicotinic acid uptake (periplasm), no gene assigned. MetaNetX MNXR101808.
- 3-hydroxycinnamic acid [periplasm] + H+ [periplasm] <=> 3-hydroxycinnamic acid [cytosol] + H+ [cytosol]. 3-hydroxycinnamic acid transport via proton symport, reversible (periplasm), encoded by ECH74115_0428. MetaNetX MNXR100570.
- NMN [periplasm] => NMN [cytosol]. NMN permease (periplasm), encoded by pnuC. Rhea 28485, 28483; MetaNetX MNXR101972.
- H2O [cytosol] + NMN [periplasm] => H+ [cytosol] + Nicotinamide [cytosol] + Alpha-D-Ribose 5-phosphate [cytosol]. NMN transport via NMN glycohydrolase (periplasm) (EC 3.2.2.14), no gene assigned. MetaNetX MNXR101974.
- ATP [cytosol] + H2O [cytosol] + Phosphatidylethanolamine (didodecanoyl, n-C12:0) [cytosol] => ADP [cytosol] + H+ [cytosol] + Phosphatidylethanolamine (didodecanoyl, n-C12:0) [periplasm] + Phosphate [cytosol]. Phosphatidylethanolamine transport via ABC system (n-C12:0, periplasm), encoded by msbA. MetaNetX MNXR102441.
- ATP [cytosol] + H2O [cytosol] + Phosphatidylethanolamine (ditetradecanoyl, n-C14:0) [cytosol] => ADP [cytosol] + H+ [cytosol] + Phosphatidylethanolamine (ditetradecanoyl, n-C14:0) [periplasm] + Phosphate [cytosol]. Phosphatidylethanolamine transport via ABC system (n-C14:0, periplasm), encoded by msbA. MetaNetX MNXR102442.
- ATP [cytosol] + H2O [cytosol] + Phosphatidylethanolamine (ditetradec-7-enoyl, n-C14:1) [cytosol] => ADP [cytosol] + H+ [cytosol] + Phosphatidylethanolamine (ditetradec-7-enoyl, n-C14:1) [periplasm] + Phosphate [cytosol]. Phosphatidylethanolamine transport via ABC system (n-C14:1, periplasm), encoded by msbA. MetaNetX MNXR102443.
- 2 H+ [periplasm] + Orotate [periplasm] => 2 H+ [cytosol] + Orotate [cytosol]. Orotate transport via proton symport (2 H) (periplasm), encoded by dctA. Rhea 29349, 29348; MetaNetX MNXR102229.
- ATP [cytosol] + H2O [cytosol] + Phosphatidylethanolamine (dihexadecanoyl, n-C16:0) [cytosol] => ADP [cytosol] + H+ [cytosol] + Phosphatidylethanolamine (dihexadecanoyl, n-C16:0) [periplasm] + Phosphate [cytosol]. Phosphatidylethanolamine transport via ABC system (n-C16:0, periplasm), encoded by msbA. MetaNetX MNXR102444.
- ATP [cytosol] + H2O [cytosol] + Phosphatidylethanolamine (dihexadec-9enoyl, n-C16:1) [cytosol] => ADP [cytosol] + H+ [cytosol] + Phosphatidylethanolamine (dihexadec-9enoyl, n-C16:1) [periplasm] + Phosphate [cytosol]. Phosphatidylethanolamine transport via ABC system (n-C16:1, periplasm), encoded by msbA. MetaNetX MNXR102445.
- ATP [cytosol] + H2O [cytosol] + Phosphatidylethanolamine (dioctadecanoyl, n-C18:0) [cytosol] => ADP [cytosol] + H+ [cytosol] + Phosphatidylethanolamine (dioctadecanoyl, n-C18:0) [periplasm] + Phosphate [cytosol]. Phosphatidylethanolamine transport via ABC system (n-C18:0, periplasm), encoded by msbA. MetaNetX MNXR102450.
- ATP [cytosol] + H2O [cytosol] + Phosphatidylethanolamine (dioctadec-11-enoyl, n-C18:1) [cytosol] => ADP [cytosol] + H+ [cytosol] + Phosphatidylethanolamine (dioctadec-11-enoyl, n-C18:1) [periplasm] + Phosphate [cytosol]. Phosphatidylethanolamine transport via ABC system (n-C18:1, periplasm), encoded by msbA. MetaNetX MNXR102459.
- ATP [cytosol] + H2O [cytosol] + 1,2-didodecanoyl-sn-glycerol 3-phosphate [cytosol] => ADP [cytosol] + H+ [cytosol] + 1,2-didodecanoyl-sn-glycerol 3-phosphate [periplasm] + Phosphate [cytosol]. Phosphatidate transport via ABC system (n-C12:0, periplasm), encoded by msbA. MetaNetX MNXR102304.
- ATP [cytosol] + H2O [cytosol] + 1,2-ditetradecanoyl-sn-glycerol 3-phosphate [cytosol] => ADP [cytosol] + H+ [cytosol] + 1,2-ditetradecanoyl-sn-glycerol 3-phosphate [periplasm] + Phosphate [cytosol]. Phosphatidate transport via ABC system (n-C14:0, periplasm), encoded by msbA. MetaNetX MNXR102305.
- ATP [cytosol] + H2O [cytosol] + 1,2-ditetradec-7-enoyl-sn-glycerol 3-phosphate [cytosol] => ADP [cytosol] + H+ [cytosol] + 1,2-ditetradec-7-enoyl-sn-glycerol 3-phosphate [periplasm] + Phosphate [cytosol]. Phosphatidate transport via ABC system (n-C14:1, periplasm), encoded by msbA. MetaNetX MNXR102306.
- ATP [cytosol] + H2O [cytosol] + 1,2-dihexadecanoyl-sn-glycerol 3-phosphate [cytosol] => ADP [cytosol] + H+ [cytosol] + 1,2-dihexadecanoyl-sn-glycerol 3-phosphate [periplasm] + Phosphate [cytosol]. Phosphatidate transport via ABC system (n-C16:0, periplasm), encoded by msbA. MetaNetX MNXR102307.
- ATP [cytosol] + H2O [cytosol] + 1,2-dihexadec-9-enoyl-sn-glycerol 3-phosphate [cytosol] => ADP [cytosol] + H+ [cytosol] + 1,2-dihexadec-9-enoyl-sn-glycerol 3-phosphate [periplasm] + Phosphate [cytosol]. Phosphatidate transport via ABC system (n-C16:1, periplasm), encoded by msbA. MetaNetX MNXR102308.
- ATP [cytosol] + H2O [cytosol] + 1,2-dioctadecanoyl-sn-glycerol 3-phosphate [cytosol] => ADP [cytosol] + H+ [cytosol] + 1,2-dioctadecanoyl-sn-glycerol 3-phosphate [periplasm] + Phosphate [cytosol]. Phosphatidate transport via ABC system (n-C18:0, periplasm), encoded by msbA. MetaNetX MNXR102309.
- ATP [cytosol] + H2O [cytosol] + 1,2-dioctadec-11-enoyl-sn-glycerol 3-phosphate [cytosol] => ADP [cytosol] + H+ [cytosol] + 1,2-dioctadec-11-enoyl-sn-glycerol 3-phosphate [periplasm] + Phosphate [cytosol]. Phosphatidate transport via ABC system (n-C18:1, periplasm), encoded by msbA. MetaNetX MNXR102310.
- ATP [cytosol] + H2O [cytosol] + Phosphatidylglycerol (didodecanoyl, n-C12:0) [cytosol] => ADP [cytosol] + H+ [cytosol] + Phosphatidylglycerol (didodecanoyl, n-C12:0) [periplasm] + Phosphate [cytosol]. Phosphatidylglycerol transport via ABC system (n-C12:0, periplasm), encoded by msbA. MetaNetX MNXR102516.
- ATP [cytosol] + H2O [cytosol] + Phosphatidylglycerol (ditetradecanoyl, n-C14:0) [cytosol] => ADP [cytosol] + H+ [cytosol] + Phosphatidylglycerol (ditetradecanoyl, n-C14:0) [periplasm] + Phosphate [cytosol]. Phosphatidylglycerol transport via ABC system (n-C14:0, periplasm), encoded by msbA. MetaNetX MNXR102517.
- ATP [cytosol] + H2O [cytosol] + Phosphatidylglycerol (ditetradec-7-enoyl, n-C14:1) [cytosol] => ADP [cytosol] + H+ [cytosol] + Phosphatidylglycerol (ditetradec-7-enoyl, n-C14:1) [periplasm] + Phosphate [cytosol]. Phosphatidylglycerol transport via ABC system (n-C14:1, periplasm), encoded by msbA. MetaNetX MNXR102518.
- ATP [cytosol] + H2O [cytosol] + Phosphatidylglycerol (dihexadecanoyl, n-C16:0) [cytosol] => ADP [cytosol] + H+ [cytosol] + Phosphatidylglycerol (dihexadecanoyl, n-C16:0) [periplasm] + Phosphate [cytosol]. Phosphatidylglycerol transport via ABC system (n-C16:0, periplasm), encoded by msbA. MetaNetX MNXR102519.
- H+ [periplasm] + Phenylacetaldehyde [periplasm] <=> H+ [cytosol] + Phenylacetaldehyde [cytosol]. Phenylacetaldehyde reversible transport via proton symport (periplasm), no gene assigned. MetaNetX MNXR102313.
- ATP [cytosol] + H2O [cytosol] + Phosphatidylglycerol (dihexadec-9-enoyl, n-C16:1) [cytosol] => ADP [cytosol] + H+ [cytosol] + Phosphatidylglycerol (dihexadec-9-enoyl, n-C16:1) [periplasm] + Phosphate [cytosol]. Phosphatidylglycerol transport via ABC system (n-C16:1, periplasm), encoded by msbA. MetaNetX MNXR102520.
- ATP [cytosol] + H2O [cytosol] + Phosphatidylglycerol (dioctadecanoyl, n-C18:0) [cytosol] => ADP [cytosol] + H+ [cytosol] + Phosphatidylglycerol (dioctadecanoyl, n-C18:0) [periplasm] + Phosphate [cytosol]. Phosphatidylglycerol transport via ABC system (n-C18:0, periplasm), encoded by msbA. MetaNetX MNXR102521.
- ATP [cytosol] + H2O [cytosol] + Phosphatidylglycerol (dioctadec-11-enoyl, n-C18:1) [cytosol] => ADP [cytosol] + H+ [cytosol] + Phosphatidylglycerol (dioctadec-11-enoyl, n-C18:1) [periplasm] + Phosphate [cytosol]. Phosphatidylglycerol transport via ABC system (n-C18:1, periplasm), encoded by msbA. MetaNetX MNXR102524.
- ATP [cytosol] + H2O [cytosol] + Phosphatidylglycerophosphate (didodecanoyl, n-C12:0) [cytosol] => ADP [cytosol] + H+ [cytosol] + Phosphatidylglycerophosphate (didodecanoyl, n-C12:0) [periplasm] + Phosphate [cytosol]. Phosphatidylglycerophosphate transport via ABC system (n-C12:0, periplasm), encoded by msbA. MetaNetX MNXR102550.
- ATP [cytosol] + H2O [cytosol] + Phosphatidylglycerophosphate (ditetradecanoyl, n-C14:0) [cytosol] => ADP [cytosol] + H+ [cytosol] + Phosphatidylglycerophosphate (ditetradecanoyl, n-C14:0) [periplasm] + Phosphate [cytosol]. Phosphatidylglycerophosphate transport via ABC system (n-C14:0, periplasm), encoded by msbA. MetaNetX MNXR102551.
- ATP [cytosol] + H2O [cytosol] + Phosphatidylglycerophosphate (ditetradec-7-enoyl, n-C14:1) [cytosol] => ADP [cytosol] + H+ [cytosol] + Phosphatidylglycerophosphate (ditetradec-7-enoyl, n-C14:1) [periplasm] + Phosphate [cytosol]. Phosphatidylglycerophosphate transport via ABC system (n-C14:1, periplasm), encoded by msbA. MetaNetX MNXR102552.
- ATP [cytosol] + H2O [cytosol] + Phosphatidylglycerophosphate (dihexadecanoyl, n-C16:0) [cytosol] => ADP [cytosol] + H+ [cytosol] + Phosphatidylglycerophosphate (dihexadecanoyl, n-C16:0) [periplasm] + Phosphate [cytosol]. Phosphatidylglycerophosphate transport via ABC system (n-C16:0, periplasm), encoded by msbA. MetaNetX MNXR102553.
- ATP [cytosol] + H2O [cytosol] + Phosphatidylglycerophosphate (dihexadec-9-enoyl, n-C16:1) [cytosol] => ADP [cytosol] + H+ [cytosol] + Phosphatidylglycerophosphate (dihexadec-9-enoyl, n-C16:1) [periplasm] + Phosphate [cytosol]. Phosphatidylglycerophosphate transport via ABC system (n-C16:1, periplasm), encoded by msbA. MetaNetX MNXR102554.
- ATP [cytosol] + H2O [cytosol] + Phosphatidylglycerophosphate (dioctadecanoyl, n-C18:0) [cytosol] => ADP [cytosol] + H+ [cytosol] + Phosphatidylglycerophosphate (dioctadecanoyl, n-C18:0) [periplasm] + Phosphate [cytosol]. Phosphatidylglycerophosphate transport via ABC system (n-C18:0, periplasm), encoded by msbA. MetaNetX MNXR102555.
- ATP [cytosol] + H2O [cytosol] + Phosphatidylglycerophosphate (dioctadec-11-enoyl, n-C18:1) [cytosol] => ADP [cytosol] + H+ [cytosol] + Phosphatidylglycerophosphate (dioctadec-11-enoyl, n-C18:1) [periplasm] + Phosphate [cytosol]. Phosphatidylglycerophosphate transport via ABC system (n-C18:1, periplasm), encoded by msbA. MetaNetX MNXR102558.
- ATP [cytosol] + H2O [cytosol] + Protoheme [cytosol] => ADP [cytosol] + H+ [cytosol] + Protoheme [periplasm] + Phosphate [cytosol]. Protoheme transport via ABC system (periplasm) (EC 3.6.3.41), encoded by ccmA and ccmB and ccmC and ccmD and ccmE. Rhea 19261, 19262; MetaNetX MNXR102624.
- H+ [periplasm] + L-Phenylalanine [periplasm] <=> H+ [cytosol] + L-Phenylalanine [cytosol]. L-phenylalanine reversible transport via proton symport (periplasm), encoded by ECH74115_2084 or aroP or pheP. Rhea 28926, 28923; MetaNetX MNXR102635.
- ATP [cytosol] + H2O [cytosol] + L-Prolinylglycine [periplasm] => ADP [cytosol] + H+ [cytosol] + Phosphate [cytosol] + L-Prolinylglycine [cytosol]. L-Prolinylglycine (Pro-Gly) transport via ABC system (periplasm), encoded by dppA and dppB and dppC and dppD and dppF. MetaNetX MNXR103190.
- Sodium [periplasm] + (R)-Pantothenate [periplasm] => Sodium [cytosol] + (R)-Pantothenate [cytosol]. Pantothenate sodium symporter (periplasm), encoded by panF. Rhea 29927, 29930; MetaNetX MNXR103054.
- Propanal [cytosol] <=> Propanal [periplasm]. Propanal transport via channel (periplasm), no gene assigned. MetaNetX MNXR103071.
- Sodium [periplasm] + Propionate (n-C3:0) [periplasm] => Sodium [cytosol] + Propionate (n-C3:0) [cytosol]. Na+/Propionate symporter (periplasm), encoded by putP. MetaNetX MNXR103093.
- ATP [cytosol] + H2O [cytosol] + L-Proline [periplasm] => ADP [cytosol] + H+ [cytosol] + Phosphate [cytosol] + L-Proline [cytosol]. L-proline transport via ABC system (periplasm), encoded by proV and proW and proX. Rhea 29816, 29817; MetaNetX MNXR103210.
- H+ [periplasm] + L-Proline [periplasm] <=> H+ [cytosol] + L-Proline [cytosol]. L-proline reversible transport via proton symport (periplasm), encoded by proP. Rhea 28963, 28964; MetaNetX MNXR103211.
- H+ [periplasm] + Phenylpropanoate [periplasm] <=> H+ [cytosol] + Phenylpropanoate [cytosol]. 3-phenylpropionate transport via proton symport, reversible (periplasm), encoded by hcaT. MetaNetX MNXR103135.
- Sodium [periplasm] + L-Proline [periplasm] => Sodium [cytosol] + L-Proline [cytosol]. Na+/Proline-L symporter (periplasm), encoded by putP. Rhea 28968, 28969; MetaNetX MNXR103197.
- Pyridoxal [periplasm] => Pyridoxal [cytosol]. Pyridoxal import, no gene assigned. Rhea 28462, 28465; MetaNetX MNXR103370.
- Quinate [periplasm] <=> Quinate [cytosol]. Quinate transport (periplasm), no gene assigned. Rhea 35197, 35195; MetaNetX MNXR103397.
- H+ [periplasm] + Psicoselysine [periplasm] => H+ [cytosol] + Psicoselysine [cytosol]. Psicoselysine transport via proton symport (periplasm), encoded by ECH74115_4682. MetaNetX MNXR103227.
- ATP [cytosol] + H2O [cytosol] + D-Ribose [periplasm] => ADP [cytosol] + H+ [cytosol] + Phosphate [cytosol] + D-Ribose [cytosol]. D-ribose transport via ABC system (periplasm) (EC 3.6.3.17), encoded by (ECH74115_5750 and ECH74115_5745 and ytfR and ECH74115_5749) or (rbsA and rbsB and rbsC and rbsD). Rhea 29904, 29905; MetaNetX MNXR104034.
- H+ [periplasm] + L-Serine [periplasm] <=> H+ [cytosol] + L-Serine [cytosol]. L-serine reversible transport via proton symport (periplasm), encoded by ECH74115_4060 or tdcC. Rhea 28888, 28887; MetaNetX MNXR104352.
- Sodium [periplasm] + L-Serine [periplasm] => Sodium [cytosol] + L-Serine [cytosol]. L-serine via sodium symport (periplasm), encoded by sstT. Rhea 29576, 29577; MetaNetX MNXR104346.
- H+ [periplasm] + Shikimate [periplasm] => H+ [cytosol] + Shikimate [cytosol]. Shikimate transport in via proton symport (periplasm), encoded by shiA. Rhea 28973, 28972; MetaNetX MNXR104393.
- 3 H+ [periplasm] + D-tartrate [periplasm] => 3 H+ [cytosol] + D-tartrate [cytosol]. D-tartrate transport via proton symport (3 H) (periplasm), encoded by dcuB. MetaNetX MNXR104725.
- ATP [cytosol] + H2O [cytosol] + Taurine [periplasm] => ADP [cytosol] + H+ [cytosol] + Phosphate [cytosol] + Taurine [cytosol]. Taurine transport via ABC system (periplasm) (EC 3.6.3.36), encoded by tauA and tauB and tauC. Rhea 14614, 14615; MetaNetX MNXR104732.
- Protein disulfide isomerase II (oxidized) [periplasm] + Fused thiol:disulfide interchange protein (reduced) [cytosol] => Protein disulfide isomerase II (reduced) [periplasm] + Fused thiol:disulfide interchange protein (oxidized) [cytosol]. Thiol:disulfide reductase (DsbC), encoded by dsbC and dsbD. MetaNetX MNXR104764.
- Fused thiol:disulfide interchange protein (reduced) [cytosol] + Periplasmic disulfide isomerase/thiol-disulphide oxidase (oxidized) [periplasm] => Fused thiol:disulfide interchange protein (oxidized) [cytosol] + Periplasmic disulfide isomerase/thiol-disulphide oxidase (reduced) [periplasm]. Thiol:disulfide reductase (DsbG), encoded by dsbD and dsbG. MetaNetX MNXR104765.
- H+ [periplasm] + Thymidine [periplasm] => H+ [cytosol] + Thymidine [cytosol]. Thymidine transport in via proton symport (periplasm), encoded by nupC or nupG. Rhea 29957, 29958; MetaNetX MNXR104818.
- ATP [cytosol] + H2O [cytosol] + Thiamin [periplasm] => ADP [cytosol] + H+ [cytosol] + Phosphate [cytosol] + Thiamin [cytosol]. Thiamine transport via ABC system (periplasm), encoded by thiB and thiP and thiQ. MetaNetX MNXR138862.
- Phosphoenolpyruvate [cytosol] + Sucrose [periplasm] => Pyruvate [cytosol] + Sucrose 6-phosphate [cytosol]. Sucrose transport via PEP:Pyr  (periplasm), encoded by crr and murP and ptsH and ptsI. MetaNetX MNXR104643.
- ATP [cytosol] + H2O [cytosol] + Sulfoacetate [periplasm] => ADP [cytosol] + H+ [cytosol] + Phosphate [cytosol] + Sulfoacetate [cytosol]. Sulfoacetate transport via ABC system (periplasm), encoded by ECH74115_1098 and ECH74115_1095 and ECH74115_1096. MetaNetX MNXR104645.
- H+ [periplasm] + Thymine [cytosol] => H+ [cytosol] + Thymine [periplasm]. Thymine transport out via proton antiport (periplasm), no gene assigned. MetaNetX MNXR104854.
- Phosphoenolpyruvate [cytosol] + Trehalose [periplasm] => Pyruvate [cytosol] + Alpha,alpha'-Trehalose 6-phosphate [cytosol]. Trehalose transport via PEP:Pyr PTS (periplasm) (EC 2.7.1.69), encoded by crr and ptsH and ptsI and treB. MetaNetX MNXR104931.
- H+ [periplasm] + L-Tryptophan [periplasm] <=> H+ [cytosol] + L-Tryptophan [cytosol]. L-tryptophan reversible transport via proton symport (periplasm), encoded by mtr or tnaB or ECH74115_2084 or aroP. Rhea 28882, 28881; MetaNetX MNXR104950.
- H+ [periplasm] + L-Tyrosine [periplasm] <=> H+ [cytosol] + L-Tyrosine [cytosol]. L-tyrosine reversible transport via proton symport (periplasm), encoded by ECH74115_2084 or tyrP or aroP or pheP. Rhea 28876, 28875; MetaNetX MNXR105003.
- ATP [cytosol] + H2O [cytosol] + L-Valine [periplasm] => ADP [cytosol] + H+ [cytosol] + Phosphate [cytosol] + L-Valine [cytosol]. L-valine transport via ABC system (periplasm), encoded by livF and livG and livH and livJ and livM. Rhea 29805, 29803; MetaNetX MNXR105187.
- H+ [periplasm] + L-Valine [periplasm] <=> H+ [cytosol] + L-Valine [cytosol]. L-valine reversible transport via proton symport (periplasm), encoded by brnQ or (ECH74115_3927 and ECH74115_3926). MetaNetX MNXR105188.
- H+ [periplasm] + Uracil [periplasm] => H+ [cytosol] + Uracil [cytosol]. Uracil transport in via proton symport (periplasm), encoded by uraA. Rhea 29242, 29239; MetaNetX MNXR105148.
- H+ [periplasm] + Uracil [periplasm] <=> H+ [cytosol] + Uracil [cytosol]. Uracil transport in via proton symport (periplasm), encoded by ECH74115_1243. Rhea 29242, 29239; MetaNetX MNXR105148.
- H+ [periplasm] + Xanthine [periplasm] => H+ [cytosol] + Xanthine [cytosol]. Xanthine transport in via proton symport (periplasm), encoded by yicE or ECH74115_4172. Rhea 29663, 29665; MetaNetX MNXR105227.
- Xanthine [periplasm] <=> Xanthine [cytosol]. Xanthine reversible transport (periplasm), no gene assigned. MetaNetX MNXR105226.
- Urea [periplasm] <=> Urea [cytosol]. Urea transport via facilitate diffusion (periplasm), encoded by glpF. Rhea 32802, 32799; MetaNetX MNXR105156.
- H+ [periplasm] + Uridine [periplasm] => H+ [cytosol] + Uridine [cytosol]. Uridine transport in via proton symport (periplasm), encoded by nupC or nupG. Rhea 29953, 29954; MetaNetX MNXR105166.
- ATP [cytosol] + H2O [cytosol] + D-Xylose [periplasm] => ADP [cytosol] + H+ [cytosol] + Phosphate [cytosol] + D-Xylose [cytosol]. D-xylose transport via ABC system (periplasm), encoded by xylF and xylG and xylH. Rhea 29902, 29900; MetaNetX MNXR105268.
- H+ [periplasm] + D-Xylose [periplasm] => H+ [cytosol] + D-Xylose [cytosol]. D-xylose transport in via proton symport (periplasm), encoded by xylE. Rhea 28959, 28960; MetaNetX MNXR105271.
- H+ [periplasm] + Hexanoate (n-C6:0) [periplasm] <=> H+ [cytosol] + Hexanoate (n-C6:0) [cytosol]. Hexanoate transport via proton symport, reversible (periplasm), no gene assigned. MetaNetX MNXR100622.
- ATP [cytosol] + H2O [cytosol] + Putrescine [periplasm] => ADP [cytosol] + H+ [cytosol] + Phosphate [cytosol] + Putrescine [cytosol]. Putrescine transport via ABC system (periplasm) (EC 3.6.3.31), encoded by (potF and potG and potH and potI) or (potA and potB and potC and potD) or (ydcS and ydcT and ydcU and ydcV). Rhea 29998, 29996; MetaNetX MNXR103338.
- Ornithine [cytosol] + Putrescine [periplasm] <=> Ornithine [periplasm] + Putrescine [cytosol]. Putrescine/ornithine antiporter (periplasm), encoded by potE. Rhea 28828, 28830; MetaNetX MNXR103336.
- L-Arginine [periplasm] + Ornithine [cytosol] <=> L-Arginine [cytosol] + Ornithine [periplasm]. Arginine/ornithine antiporter (periplasm), encoded by arcD. Rhea 34994, 34993; MetaNetX MNXR95946.
- Agmatine [cytosol] + L-Arginine [periplasm] <=> Agmatine [periplasm] + L-Arginine [cytosol]. Arginine/agmatine antiport (periplasm), encoded by adiC. Rhea 29654, 29653; MetaNetX MNXR95938.
- L-Arginine [cytosol] + H+ [periplasm] => L-Arginine [periplasm] + H+ [cytosol]. L-arginine transport out via proton antiport (cytoplasm to periplasm), encoded by argO. MetaNetX MNXR95954.
- L-Arginine [periplasm] + ATP [cytosol] + H2O [cytosol] => ADP [cytosol] + L-Arginine [cytosol] + H+ [cytosol] + Phosphate [cytosol]. L-arginine transport via ABC system (periplasm) (EC 3.6.3.21), encoded by (argT and hisM and hisP and hisQ) or (artI and artJ and artM and artP and artQ). Rhea 29880, 29882; MetaNetX MNXR95952.
- ATP [cytosol] + H2O [cytosol] + Ornithine [periplasm] => ADP [cytosol] + H+ [cytosol] + Ornithine [cytosol] + Phosphate [cytosol]. Ornithine transport via ABC system (periplasm) (EC 3.6.3.21), encoded by argT and hisM and hisP and hisQ. Rhea 29883, 29885; MetaNetX MNXR102222.
- H+ [periplasm] + Putrescine [periplasm] => H+ [cytosol] + Putrescine [cytosol]. Putrescine transport in via proton symport, encoded by ECH74115_1938 or potE. Rhea 28891, 28892; MetaNetX MNXR103340.
- 4-Hydroxy-L-threonine [periplasm] + H+ [periplasm] <=> 4-Hydroxy-L-threonine [cytosol] + H+ [cytosol]. 4-hydroxy-L-threonine transport, encoded by tdcC. MetaNetX MNXR95026.
- Pyridoxamine [periplasm] => Pyridoxamine [cytosol]. Pyridoxamine import, no gene assigned. Rhea 28468, 28467; MetaNetX MNXR103358.
- 1-deoxy-D-xylulose [periplasm] + H+ [periplasm] => 1-deoxy-D-xylulose [cytosol] + H+ [cytosol]. 1-deoxy-d-xyluose transport, no gene assigned. MetaNetX MNXR97834.
- Pyridoxine [periplasm] => Pyridoxine [cytosol]. Pyridoxine import, no gene assigned. Rhea 28472, 28470; MetaNetX MNXR103364.
- N-Acetyl-D-galactosamine [periplasm] + Phosphoenolpyruvate [cytosol] => N Acetyl D galactosamine 6 phosphate [cytosol] + Pyruvate [cytosol]. N-Acetyl-D-galactosamine transport via PEP:Pyr PTS  (periplasm), encoded by agaV and agaW and agaE and agaF and nagA1. MetaNetX MNXR95243.
- L-Arabinose [periplasm] + ATP [cytosol] + H2O [cytosol] => ADP [cytosol] + L-Arabinose [cytosol] + H+ [cytosol] + Phosphate [cytosol]. L-arabinose transport via ABC system (periplasm) (EC 3.6.3.17), encoded by araF and araG and araH. MetaNetX MNXR95935.
- L-Arabinose [periplasm] + H+ [periplasm] <=> L-Arabinose [cytosol] + H+ [cytosol]. L-arabinose transport via proton symport (periplasm), encoded by araE. MetaNetX MNXR95936.
- L-Arabinose [cytosol] + H+ [periplasm] => L-Arabinose [periplasm] + H+ [cytosol]. L-arabinose transport via proton antiport (periplasm), encoded by sotB. MetaNetX MNXR95937.
- 1,5-Diaminopentane [cytosol] + H+ [periplasm] + L-Lysine [periplasm] => 1,5-Diaminopentane [periplasm] + H+ [cytosol] + L-Lysine [cytosol]. Lysine/Cadaverine antiporter (periplasm), encoded by ECH74115_5648. MetaNetX MNXR96445.
- H+ [periplasm] + L-Lysine [cytosol] => H+ [cytosol] + L-Lysine [periplasm]. L-lysine transport out via proton antiport (cytoplasm to periplasm), encoded by argO. MetaNetX MNXR101267.
- ATP [cytosol] + H2O [cytosol] + L-Lysine [periplasm] => ADP [cytosol] + H+ [cytosol] + L-Lysine [cytosol] + Phosphate [cytosol]. L-lysine transport via ABC system (periplasm) (EC 3.6.3.21), encoded by argT and hisM and hisP and hisQ. Rhea 29887, 29888; MetaNetX MNXR101265.
- H+ [periplasm] + L-Lysine [periplasm] => H+ [cytosol] + L-Lysine [cytosol]. L-lysine transport in via proton symport (periplasm), encoded by lysP. Rhea 28913, 28914; MetaNetX MNXR101266.
- Citrate [cytosol] + H+ [periplasm] => Citrate [periplasm] + H+ [cytosol]. Citrate transport out via proton antiport (periplasm), no gene assigned. MetaNetX MNXR96747.
- Citrate [periplasm] + Succinate [cytosol] => Citrate [cytosol] + Succinate [periplasm]. Citrate transport via succinate antiport (periplasm), encoded by ECH74115_0700. Rhea 28837, 28836; MetaNetX MNXR96752.
- Succinate [cytosol] + L-tartrate [periplasm] <=> Succinate [periplasm] + L-tartrate [cytosol]. Tartrate/succinate antiporter (periplasm), encoded by ECH74115_4375. Rhea 29259, 29260; MetaNetX MNXR104723.
- 2 H+ [periplasm] + Succinate [periplasm] => 2 H+ [cytosol] + Succinate [cytosol]. Succinate transport via proton symport (2 H) (periplasm), encoded by dctA. Rhea 29305, 29306; MetaNetX MNXR104620.
- L-Aspartate [periplasm] + Succinate [cytosol] => L-Aspartate [cytosol] + Succinate [periplasm]. Succinate:aspartate antiporter (periplasm), encoded by dcuA or dcuB or dcuC. Rhea 29343, 29345; MetaNetX MNXR104611. Closed in the default model.
- 3 H+ [periplasm] + Succinate [periplasm] => 3 H+ [cytosol] + Succinate [cytosol]. Succintate transport via proton symport (3 H) (periplasm), encoded by dcuB or dcuA. MetaNetX MNXR104621.
- H+ [periplasm] + Succinate [cytosol] => H+ [cytosol] + Succinate [periplasm]. Succinate transport out via proton antiport (periplasm), no gene assigned. MetaNetX MNXR104623.
- Fumarate [periplasm] + Succinate [cytosol] => Fumarate [cytosol] + Succinate [periplasm]. Succinate:fumarate antiporter (periplasm), encoded by dcuB or dcuC or dcuA. Rhea 29326, 29324; MetaNetX MNXR104633. Closed in the default model.
- L-Malate [periplasm] + Succinate [cytosol] => L-Malate [cytosol] + Succinate [periplasm]. Succinate:malate antiporter (periplasm), encoded by dcuA or dcuB or dcuC. Rhea 29329, 29327; MetaNetX MNXR97456. Closed in the default model.
- H+ [periplasm] + L-Malate [cytosol] => H+ [cytosol] + L-Malate [periplasm]. L-malate transport out via proton antiport (periplasm), no gene assigned. MetaNetX MNXR101373.
- 2 H+ [periplasm] + L-Malate [periplasm] => 2 H+ [cytosol] + L-Malate [cytosol]. Malate transport via proton symport (2 H) (periplasm), encoded by dctA. Rhea 29341, 29340; MetaNetX MNXR101370.
- 3 H+ [periplasm] + L-Malate [periplasm] => 3 H+ [cytosol] + L-Malate [cytosol]. Malate transport via proton symport (3 H) (periplasm), encoded by dcuB or dcuA. MetaNetX MNXR101371.
- Succinate [cytosol] + D-tartrate [periplasm] => Succinate [periplasm] + D-tartrate [cytosol]. Succinate:D-tartrate antiporter (periplasm), encoded by dcuB. Rhea 34763, 34764; MetaNetX MNXR104642. Closed in the default model.
- ATP [cytosol] + L-Cysteine [cytosol] + H2O [cytosol] => ADP [cytosol] + L-Cysteine [periplasm] + H+ [cytosol] + Phosphate [cytosol]. L-cysteine export via ABC system (cytoplasm to periplasm) (EC 3.6.3.21), encoded by cydC and cydD. Rhea 32796, 32797; MetaNetX MNXR97026.
- ATP [cytosol] + L-Cysteine [periplasm] + H2O [cytosol] => ADP [cytosol] + L-Cysteine [cytosol] + H+ [cytosol] + Phosphate [cytosol]. L-cysteine uptake via ABC system (periplasm) (EC 3.6.3.21), no gene assigned. Rhea 32798, 32796; MetaNetX MNXR97025.
- L-Cysteine [cytosol] => L-Cysteine [periplasm]. L-cysteine export via facilitated transport, encoded by ECH74115_3815 or eamA. Rhea 29655, 29656; MetaNetX MNXR97029.
- ATP [cytosol] + D-Carnitine [periplasm] + H2O [cytosol] => ADP [cytosol] + D-Carnitine [cytosol] + H+ [cytosol] + Phosphate [cytosol]. D-carnitine transport via ABC system (periplasm), encoded by proV and proW and proX. MetaNetX MNXR96902.
- D-Carnitine [periplasm] + H+ [periplasm] <=> D-Carnitine [cytosol] + H+ [cytosol]. D-carnitine outward transport (H+ antiport), encoded by proP. MetaNetX MNXR96903.
- D-Carnitine [cytosol] + L-Carnitine [periplasm] => D-Carnitine [periplasm] + L-Carnitine [cytosol]. L-carnitine/D-carnitine antiporter (periplasm), encoded by caiT. MetaNetX MNXR96909.
- Formate [periplasm] + H+ [periplasm] => Formate [cytosol] + H+ [cytosol]. Formate transport via proton symport (uptake only, periplasm), encoded by ECH74115_1065 or fnt. MetaNetX MNXR99621.
- Formate [cytosol] => Formate [periplasm]. Formate transport via diffusion (cytoplasm to periplasm), encoded by ECH74115_1065 or fnt. Rhea 29681, 29680; MetaNetX MNXR99620.
- ATP [cytosol] + Reduced glutathione [cytosol] + H2O [cytosol] => ADP [cytosol] + Reduced glutathione [periplasm] + H+ [cytosol] + Phosphate [cytosol]. Glutathione export via ABC system (cytoplasm to periplasm), encoded by cydC and cydD. Rhea 29788, 29791; MetaNetX MNXR100447.
- ATP [cytosol] + Reduced glutathione [periplasm] + H2O [cytosol] => ADP [cytosol] + Reduced glutathione [cytosol] + H+ [cytosol] + Phosphate [cytosol]. Reduced glutathione via ABC system (periplasm), encoded by gsiA and gsiB and gsiC and gsiD. Rhea 29788, 29787; MetaNetX MNXR100448.
- H+ [periplasm] + Lactose [cytosol] => H+ [cytosol] + Lactose [periplasm]. Lactose transport via proton aniport (periplasm), encoded by setB or sotB. Rhea 28864, 28866; MetaNetX MNXR101026.
- H+ [periplasm] + Lactose [periplasm] <=> H+ [cytosol] + Lactose [cytosol]. Lactose transport via proton symport (periplasm), encoded by lacY. Rhea 28869, 28868; MetaNetX MNXR101025.
- H+ [periplasm] + Melibiose [periplasm] => H+ [cytosol] + Melibiose [cytosol]. Melibiose transport in via symport (periplasm), encoded by melB. MetaNetX MNXR138587.
- H+ [periplasm] + Melibiose [cytosol] => H+ [cytosol] + Melibiose [periplasm]. Melibiose transport in via antiport (periplasm), encoded by sotB. MetaNetX MNXR138588.
- ATP [cytosol] + H2O [cytosol] + Spermidine [periplasm] => ADP [cytosol] + H+ [cytosol] + Phosphate [cytosol] + Spermidine [cytosol]. Spermidine transport via ABC system (periplasm) (EC 3.6.3.31), encoded by (potA and potB and potC and potD) or (ydcS and ydcT and ydcU and ydcV). Rhea 30000, 29999; MetaNetX MNXR104494.
- H+ [periplasm] + Spermidine [cytosol] => H+ [cytosol] + Spermidine [periplasm]. Spermidine transport out via proton antiport (periplasm), encoded by mdtI and mdtJ. Rhea 28737, 28738; MetaNetX MNXR104497.
- ATP [cytosol] + H2O [cytosol] + L-Threonine [periplasm] => ADP [cytosol] + H+ [cytosol] + Phosphate [cytosol] + L-Threonine [cytosol]. L-threonine transport via ABC system (periplasm), encoded by livF and livG and livH and livJ and livM. MetaNetX MNXR104849.
- H+ [periplasm] + L-Threonine [cytosol] => H+ [cytosol] + L-Threonine [periplasm]. L-threonine efflux transport via proton antiport (periplasm), encoded by rhtA or rhtC. Rhea 28997, 28998; MetaNetX MNXR104851.
- H+ [periplasm] + L-Threonine [periplasm] <=> H+ [cytosol] + L-Threonine [cytosol]. L-threonine reversible transport via proton symport (periplasm), encoded by tdcC. Rhea 28886, 28885; MetaNetX MNXR104850.
- Sodium [periplasm] + L-Threonine [periplasm] => Sodium [cytosol] + L-Threonine [cytosol]. L-threonine  via sodium symport (periplasm), encoded by sstT. MetaNetX MNXR104842.
- D Arabinose [cytosol] + H+ [periplasm] => D Arabinose [periplasm] + H+ [cytosol]. D-arabinose transport via proton antiport (periplasm), encoded by sotB. MetaNetX MNXR97149.
- D Arabinose [periplasm] + H+ [periplasm] <=> D Arabinose [cytosol] + H+ [cytosol]. D-arabinose transport via proton symport (periplasm), encoded by araE. MetaNetX MNXR97148.
- D Arabinose [periplasm] + ATP [cytosol] + H2O [cytosol] => ADP [cytosol] + D Arabinose [cytosol] + H+ [cytosol] + Phosphate [cytosol]. D-arabinose transport via ABC system (periplasm), encoded by araF and araG and araH. MetaNetX MNXR95934.